A drug

Properties
  Formula: C17H16FN3O2S
  Exact mass: 345.0947
  Mol weight: 345.3912

Efficacy
  Anti-ulcerative, Proton pump inhibitor

Targets
  ATP4

Pathways of the targets
  Gastric acid secretion (hsa04971)

Metabolism
  Enzyme: CYP3A4; CYP2B6, CYP2C19, CYP2D6

Class
  Gastrointestinal agent
  DG01975  Agents for peptic ulcer
  DG01646  Proton pump inhibitor (PPI)
  Metabolizing enzyme substrate
  DG02919  CYP2B6 substrate
  DG01639  CYP2C19 substrate
  DG01644  CYP2D6 substrate
  DG01633  CYP3A/CYP3A4 substrate
  DG02913  CYP3A4 substrate

This drug is Vonoprazan (USAN/INN).
KEGG drug D11784

Classification
  Anatomical Therapeutic Chemical (ATC) classification > A ALIMENTARY TRACT AND METABOLISM > A02 DRUGS FOR ACID RELATED DISORDERS > A02B DRUGS FOR PEPTIC ULCER AND GASTRO-OESOPHAGEAL REFLUX DISEASE (GORD) > A02BC Proton pump inhibitors > A02BC08 Vonoprazan
  Drug groups > Gastrointestinal agent > DG01975  Agents for peptic ulcer > DG01646  Proton pump inhibitor (PPI) > DG03104  Vonoprazan
  Drug groups > Metabolizing enzyme substrate > DG02919  CYP2B6 substrate > DG03104  Vonoprazan
  Drug groups > Metabolizing enzyme substrate > DG01639  CYP2C19 substrate > DG03104  Vonoprazan
  Drug groups > Metabolizing enzyme substrate > DG01644  CYP2D6 substrate > DG03104  Vonoprazan
  Drug groups > Metabolizing enzyme substrate > DG01633  CYP3A/CYP3A4 substrate > DG02913  CYP3A4 substrate > DG03104  Vonoprazan
  Target-based classification of drugs > Enzymes > Hydrolases (EC3) > ATPase > ATP4
  Drug metabolizing enzymes and transporters [br08309.html] > Drug metabolizing enzymes

Comment
  Potassium competitive acid blocker (P-CAB)
  ATC code: A02BC08
  Chemical structure group: DG03104
  Product (DG03104): D10466<JP/US>
  Product (mixture): D11804<JP>

Cross-references
  CAS: 881681-00-1
  PubChem: 405226650
  PDB-CCD: HKT[PDBj]
